C3b-C4a:*-O4a:N3a-N1b; N3a-N1b:*-*:C1y+C3b-C1y+C4a
KEGG reaction class RC01467 (atom-type changes at the reaction centre, the different atoms and the matched atoms)

Substrate-product pairs
- N-Cyclohexylformamide / Cyclohexyl isocyanide

Reactions
- N-Cyclohexylformamide <=> Cyclohexyl isocyanide + H2O (R05771)
